Integrins regulate stemness in solid tumor: an emerging therapeutic target
Integrins regulate stemness in solid tumor: an emerging therapeutic target. Jiangling Xiong, et al. J Hematol Oncol. 2021;14:177. PMC8555177, F3

Integrin αvβ6 signalosome in tumor progression. Studies have suggested multiple pro-tumorigenic roles of αvβ6 integrin, involving distinct downstream pathways, in accelerating tumor progression. For example, the αvβ6 integrin can facilitate cancer cell invasiveness and thus metastasis via increasing MMPs secretion and ECM degradation. By interacting with ERK2, αvβ6 activates MAPK signaling to increase cell proliferation and tumor growth, and to inhibit 5-FU-induced cancer cell apoptosis through suppression of the mitochondrial apoptotic pathway (by impairing the cytochrome C release, decreasing the activity of caspase-3 and caspase-9, and upregulating the anti-apoptotic factor BCL-2), leading to drug resistance. Furthermore, the αvβ6 integrin can interact with latent TGFβ and subsequently activate TGFβ-linked pathways to positively contribute to EMT process and metastasis. Alternatively, the activated TGFβ signaling drives expression of cancer stemness factors (e.g., SOX4) to evade immunotherapy. Lines with arrows and perpendicular denote a promotion or an inhibition effect, respectively. P within the circle denotes phosphorylation. See text for details
